TAS1R2 (Homo sapiens): relations recorded in Comparative Toxicogenomics Database
Pathway Commons computed the links between genes from records about chemicals. Many just mean that two genes share a chemical or a treatment in the cited papers.

TAS1R2 has its state changed by AGL [PMID 24700805, 33992720]; AHR [PMID 8738555, 33992720]; DEK [PMID 28558019, 33992720]; ESR1 [PMID 31520823, 33992720]; FAM66C [PMID 33992720, 34418280]; FGF21 [PMID 15902306, 33992720]; G3BP1 [PMID 33992720, 35945655]; HNF1B [PMID 32623698, 33992720]; IGF1 [PMID 29330302, 33992720]; INS [PMID 3511099, 7956951, 8725009, 8895337, 9589670, 11162573 and 20 more]; KCND2 [PMID 33992720, 34418280]; LPL [PMID 20628023, 33992720]; MIR23B [PMID 33992720, 34418280]; NAT2 [PMID 33992720]; NR0B2 [PMID 22062806, 33992720]; NR1I2 [PMID 24204015, 26616219, 33992720]; NUPR1 [PMID 16822955, 33992720]; PKM [PMID 22574221, 33992720]; PON2 [PMID 16185677, 33992720]; PPARA [PMID 20404010, 33992720]; PPARG [PMID 32623698, 33992720]; RBP4 [PMID 31228551, 33992720]; RETN [PMID 14671216, 33992720]; RNASEL [PMID 24651439, 33992720]; SGK2 [PMID 24204015, 33992720].
TAS1R2 has its state changed by SLC2A1 [PMID 21265952, 23615963, 33992720]; SLC5A1 [PMID 23927891, 33992720]; TNF [PMID 7956951, 20943792, 33992720]; YWHAZ [PMID 33992720, 35945655].
TAS1R2 is affected by CGP 52608 [PMID 28238834]; Glucose [PMID 33992720]; Resveratrol [PMID 23557933]; aristolochic acid A [PMID 33212167]; aspartame [PMID 33992720]; benzo[a]pyrene [PMID 27901495]; crocidolite asbestos [PMID 17331233]; neohesperidin dihydrochalcone [PMID 17935609]; neotame [PMID 20173092]; sucralose [PMID 20173092]; sucrose [PMID 20173092].
TAS1R2 is in a complex with RORA; TAS1R3.